Pathway figure: Non-canonical WNT signaling pathways: PCP and WNT/Ca2+ branches
Paper: Targeting the WNT/β-Catenin Pathway in Hematological Malignancies: From Molecular Pathogenesis to Emerging Therapeutic Strategies. Ali Keyhani, et al. Biomolecules. 2026 May;16(5). PMC13204059, F2
Text mining of the figure suggests these Homo sapiens genes: JUN, RHO, DAAM1, RYK, CDC42

Caption: Non-canonical WNT signaling pathways: PCP and WNT/Ca2+ branches. (A) The planar cell polarity (PCP) pathway is initiated by WNT ligands binding to Frizzled (FZD) receptors and co-receptors such as ROR1/RYK, leading to activation of Disheveled (DVL). DVL engages DAAM1 to stimulate Rho and ROCK, driving actin cytoskeletal remodeling, while also promoting Rac and JNK activation, culminating in enhanced JUN-mediated transcription. (B) The WNT/Ca2+ pathway involves WNT–FZD interaction and activation of phospholipase C (PLC), which hydrolyzes membrane phospholipids to inositol 1,4,5-trisphosphate (IP3) and diacylglycerol (DAG). IP3 triggers Ca2+ release from the endoplasmic reticulum, activating CaMKII and calcineurin. Concurrently, DAG and Ca2+ activate protein kinase C (PKC), which stimulates Cdc42 to regulate cytoskeletal organization. Calcineurin and CaMKII promote dephosphorylation and nuclear translocation of NFAT, where NFAT modulates transcription related to cell fate and migration. Created in BioRender. keyhani, A. (2026) https://BioRender.com/6pxhfwx (accessed on 9 April 2026)
